EC 3.2.1.1: alpha-amylase (BRENDA) (part 28 of 48)

Variants (continued):
- D300N (0.0005% of wild-type starch hydrolyzing activity); Homo sapiens [Rydberg 2002]
- D325N (site-directed mutagenesis, inactive mutant); Thermoactinomyces vulgaris [Mizuno 2004]
- D438G (the specific activity for the mutant enzyme D233N is decreased by 3.5% compared to the wild type. There are no significant changes in the Km value, thermostability, optimum temperature, and optimum pH); Bacillus amyloliquefaciens [Liu 2010b]
- D498N (site-directed mutagenesis, a catalytically inactive mutant, crystal structure determination and analysis); Bacteroides thetaiotaomicron [Koropatkin 2010]
- DELTAAmyB (lacking the N-domain, with no significant difference between the rates of soluble starch degradation, indicating that the N-domain does not play a direct role in catalysis with this substrate. For insoluble starch AmyB shows increase binding compared with DELTAAmyB, suggesting that the N-domain enhances the ability of AmyB to bind this substrate. The temperature stability of AmyB and DELTAAmyB, lacking the N-domain are strongly influenced by NaCl concentration, shown by an increasing melting temperature with increased NaCl concentrations up to 4-4.5 M); Halothermothrix orenii [Tan 2008]
- E151A (mutant of N- and C-terminally truncated alpha-amylase, specific activity for E151A is decreased by more than 30%); Bacillus sp. (in: Bacteria) [Lin 2006b]
- E219 (mutant of N- and C-terminally truncated alpha-amylase, decreased half-life at 70°C); Bacillus sp. (in: Bacteria) [Lin 2006b]
- E233A (0.005% of wild-type starch hydrolyzing activity); Homo sapiens [Rydberg 2002]
- E233A/D300A (0.001% of wild-type starch hydrolyzing activity); Homo sapiens [Rydberg 2002]
- E233Q (0.0005% of wild-type starch hydrolyzing activity); Homo sapiens [Rydberg 2002]
- E295A (mutant of N- and C-terminally truncated alpha-amylase, mutation results in a complete loss of enzyme activity); Bacillus sp. (in: Bacteria) [Lin 2006b]
- E295D (mutant of N- and C-terminally truncated alpha-amylase, mutation results in a complete loss of enzyme activity); Bacillus sp. (in: Bacteria) [Lin 2006b]
- engineering of the enzyme for improved industrial performance; Bacillus licheniformis [Shaw 1999]
- F179V (yield a similar product profile to that of the wild-type enzyme); Thermotoga maritima MSB8 [Damian-Almazo 2008]
- H100I (increase in half-inactivation temperature, kcat value similar to wild-type); Bacillus subtilis [Wang 2012]
- H100M/D144R (increase in half-inactivation temperature, 70% decrease in kcat value); Bacillus subtilis [Wang 2012]
- H133Y more thermostable than wild type enzyme; Bacillus licheniformis [Shaw 1999]
- H137L (no activity); Bacillus sp. (in: Bacteria) [Chang 2003]
- H191L (similar activity as wild-type); Bacillus sp. (in: Bacteria) [Chang 2003]
- H222D (show different product spectrum than wild-type, in addition small amounts of maltotriose are produced. When methanol and butanol are used as nucleophil instead of H2O, the mutant produces more methylglucoside and butylglucoside than wild-type, respectively); Thermotoga maritima MSB8 [Damian-Almazo 2008]
- H222E (show different product spectrum than wild-type, in addition small amounts of maltotriose are produced. When methanol is used as nucleophil instead of H2O, more methylglucoside is produced than with wild-type enzyme. Butanol produces almost equal amount in both wild-type and H222E mutant); Thermotoga maritima MSB8 [Damian-Almazo 2008]
- H222Q (show different product spectrum than wild-type, in addition small amounts of maltotriose are produced. When methanol and butanol are used as nucleophil instead of H2O, the mutant produces more methylglucoside and butylglucoside than wild-type, respectively); Thermotoga maritima MSB8 [Damian-Almazo 2008]
- H239L (similar activity as wild-type); Bacillus sp. (in: Bacteria) [Chang 2003]
- H269L (no activity); Bacillus sp. (in: Bacteria) [Chang 2003]
- H286A (site-directed mutagenesis, altered activity compared to wild-type); Rhizopus arrhizus [Li 2018]
- H286C (site-directed mutagenesis, altered activity compared to wild-type); Rhizopus arrhizus [Li 2018]
- H286D (site-directed mutagenesis, the mutant shows a decreased optimum pH compared to wild-type, altered activity compared to wild-type); Rhizopus arrhizus [Li 2018]
- H286E (site-directed mutagenesis, the mutant shows a 6.43fold increase in half-life at pH 4.5 and an decreased pH optimum compared to wild-type, altered activity compared to wild-type); Rhizopus arrhizus [Li 2018]
- H286F (site-directed mutagenesis, altered activity compared to wild-type); Rhizopus arrhizus [Li 2018]
- H286G (site-directed mutagenesis, altered activity compared to wild-type); Rhizopus arrhizus [Li 2018]
- H286I (site-directed mutagenesis, mutant H286I shows a 1.5fold increase in half-life at 55°C compared to wild-type, and the mutant shows an increased optimum temperature and a decreased pH optimum compared to wild-type, altered activity compared to wild-type); Rhizopus arrhizus [Li 2018]
- H286K (site-directed mutagenesis, altered activity compared to wild-type); Rhizopus arrhizus [Li 2018]
- H286L (site-directed mutagenesis, the mutant shows an increased optimum temperature and a decreased pH optimum compared to wild-type, the ability to form maltose from soluble starch is significantly improved, altered activity compared to wild-type); Rhizopus arrhizus [Li 2018]
- H286M (site-directed mutagenesis, the mutant shows an inproved ability to form maltose from soluble starch compared to wild-type, altered activity compared to wild-type); Rhizopus arrhizus [Li 2018]
- H286N (site-directed mutagenesis, altered activity compared to wild-type); Rhizopus arrhizus [Li 2018]
- H286P (site-directed mutagenesis, the mutant shows an increased optimum temperature compared to wild-type, altered activity compared to wild-type); Rhizopus arrhizus [Li 2018]
- H286Q (site-directed mutagenesis, altered activity compared to wild-type); Rhizopus arrhizus [Li 2018]
- H286R (site-directed mutagenesis, altered activity compared to wild-type); Rhizopus arrhizus [Li 2018]
- H286S (site-directed mutagenesis, the mutant shows an increased optimum temperature compared to wild-type, altered activity compared to wild-type); Rhizopus arrhizus [Li 2018]
- H286T (site-directed mutagenesis, the mutant shows an increased optimum temperature compared to wild-type, altered activity compared to wild-type); Rhizopus arrhizus [Li 2018]
- H286V (site-directed mutagenesis, altered activity compared to wild-type); Rhizopus arrhizus [Li 2018]
- H286W (site-directed mutagenesis, altered activity compared to wild-type); Rhizopus arrhizus [Li 2018]
- H286Y (site-directed mutagenesis, altered activity compared to wild-type); Rhizopus arrhizus [Li 2018]
- H305L (similar activity as wild-type); Bacillus sp. (in: Bacteria) [Chang 2003]
- H323L (approx. 50% of wild-type activity); Bacillus sp. (in: Bacteria) [Chang 2003]
- H361L (no activity); Bacillus sp. (in: Bacteria) [Chang 2003]
- H395A (located in the C-domain, the sugar tong, may be involved in the allosteric activation of the enzyme); Hordeum vulgare [Nielsen 2008]
- H436L (approx. 40% of wild-type activity, reduced thermostability); Bacillus sp. (in: Bacteria) [Chang 2003]
- H475L (similar activity as wild-type); Bacillus sp. (in: Bacteria) [Chang 2003]
- H58I (calcium-independent mutant possessing high thermostability, in the absence of CaCl2, the H58I mutant is much more stable than the wild type and there is a 7fold increase in the residual activity of H58I mutant after 30 min of incubation as compared to the wild type); Priestia megaterium [Ghollasi 2010]
- I157S/W193R (random mutagenesis, the mutant shows an altered pH profile compared to the wild-type enzyme); Bacillus licheniformis [Priyadharshini 2010b]
- I34H (mutation to corresponding residue of Bacillus licheniformis, complete loss of catalytic activity); Bacillus amyloliquefaciens [Haghani 2012]
- K205L (site-directed mutagenesis, the mutant shows a increased temperature optimum and an improved thermal stability compared to the wild-type enzyme); uncultured bacterium [Yang 2016]
- K209A (site-directed mutagenesis, the mutant shows a decreased temperature optimum and a lower thermal stability compared to the wild-type enzyme); uncultured bacterium [Yang 2016]
- K209C (site-directed mutagenesis, the mutant shows a decreased temperature optimum and a lower thermal stability compared to the wild-type enzyme); uncultured bacterium [Yang 2016]
- K209D (site-directed mutagenesis, the mutant shows a decreased temperature optimum and a lower thermal stability compared to the wild-type enzyme); uncultured bacterium [Yang 2016]
- K209E (site-directed mutagenesis, the mutant shows a decreased temperature optimum and a lower thermal stability compared to the wild-type enzyme); uncultured bacterium [Yang 2016]
- K209F (site-directed mutagenesis, the mutant shows a decreased temperature optimum and a lower thermal stability compared to the wild-type enzyme); uncultured bacterium [Yang 2016]
- K209G (site-directed mutagenesis, the mutant shows a decreased temperature optimum and a lower thermal stability compared to the wild-type enzyme); uncultured bacterium [Yang 2016]
- K209H (site-directed mutagenesis, the mutant shows a decreased temperature optimum and a lower thermal stability compared to the wild-type enzyme); uncultured bacterium [Yang 2016]
- K209I (site-directed mutagenesis, the mutant shows a decreased temperature optimum and a lower thermal stability compared to the wild-type enzyme); uncultured bacterium [Yang 2016]
- K209L (site-directed mutagenesis, the mutant shows a decreased temperature optimum and a lower thermal stability compared to the wild-type enzyme); uncultured bacterium [Yang 2016]
- K209M (site-directed mutagenesis, the mutant shows a decreased temperature optimum and a lower thermal stability compared to the wild-type enzyme); uncultured bacterium [Yang 2016]
- K209N (site-directed mutagenesis, the mutant shows a decreased temperature optimum and a lower thermal stability compared to the wild-type enzyme); uncultured bacterium [Yang 2016]
- K209P (site-directed mutagenesis, the mutant shows a decreased temperature optimum and a lower thermal stability compared to the wild-type enzyme); uncultured bacterium [Yang 2016]
- K209Q (site-directed mutagenesis, the mutant shows a decreased temperature optimum and a lower thermal stability compared to the wild-type enzyme); uncultured bacterium [Yang 2016]
- K209R (site-directed mutagenesis, the mutant shows a decreased temperature optimum and a lower thermal stability compared to the wild-type enzyme); uncultured bacterium [Yang 2016]
- K209S (site-directed mutagenesis, the mutant shows a decreased temperature optimum and a lower thermal stability compared to the wild-type enzyme); uncultured bacterium [Yang 2016]
- K209T (site-directed mutagenesis, the mutant shows a decreased temperature optimum and a lower thermal stability compared to the wild-type enzyme); uncultured bacterium [Yang 2016]
- K209V (site-directed mutagenesis, the mutant shows a decreased temperature optimum and a lower thermal stability compared to the wild-type enzyme); uncultured bacterium [Yang 2016]
- K209W (site-directed mutagenesis, the mutant shows a decreased temperature optimum and a lower thermal stability compared to the wild-type enzyme); uncultured bacterium [Yang 2016]
- K209Y (site-directed mutagenesis, the mutant shows a decreased temperature optimum and a lower thermal stability compared to the wild-type enzyme); uncultured bacterium [Yang 2016]
- K300R (47% of wild-type kcat); Pseudoalteromonas haloplanktis [D'Amico 2003]
- K300R/N150D/V196F/Q164I/T232V (44% of wild-type kcat, increase in temperature stability); Pseudoalteromonas haloplanktis [D'Amico 2003]
- L134R (amyl, from recombinant Bacillus subtilis, when the pH is reduced from 6.5 to 4.5, compared with wild-type, Km increases but turnover number decreases, the mutants show an inverse trend, which results in catalytic efficiency (kcat/Km) increased. When the pH is 6.5, the kcat/Km is about 1.5times that of the mutants L134R, S320A, and L134R/S320A. In contrast, the kcat/Km of L134R and S320A are about 8.6- and 7.6times higher than that of the wild-type at pH 4.5. No significant difference on the kcat/Km of the mutants L134R, S320A, and L134R/S320A is shown when the pH is 5.5 and 6.5, respectively); Bacillus licheniformis [Liu 2008b]
- L134R/S320A (amyd, from recombinant Bacillus subtilis, when the pH is reduced from 6.5 to 4.5, compared with wild-type, Km increases but turnover number decreases, the mutants show an inverse trend, which results in catalytic efficiency (kcat/Km) increased. The highest kcat/Km with pH 4.5 approximately 14times that of the wild-type is observed in the double mutant. No significant difference on the kcat/Km of the mutants L134R, S320A, and L134R/S320A is shown when the pH is 5.5 and 6.5, respectively); Bacillus licheniformis [Liu 2008b]
- L134R/S320A (the mutagenised protein is more acid resistant than the native protein. The optimum pH and stable range of pH with the mutagenised protein is 4.5 and 4.0 to 6.5, respectively, compared with pH 6.5 and 5.5 to 7.0 as the favorite pH and pH stability range of the native protein); Bacillus subtilis [Liu 2008a]
- M15T/H133Y/N188S at pH 83°C, pH 5.0, 5 mM CaCl2, 4fold longer half-life than wild-type enzyme; Bacillus licheniformis [Shaw 1999]
- M15T/H133Y/N188S/A209V at pH 83°C, pH 5.0, 5 mM CaCl2, 23fold longer half-life than wild-type enzyme; Bacillus licheniformis [Shaw 1999]
- M15T/N188S at pH 83°C, pH 5.0, 5 mM CaCl2, 1.5fold longer half-life than wild-type enzyme; Bacillus licheniformis [Shaw 1999]
- M15T/N188S/A209V at pH 83°C, pH 5.0, 5 mM CaCl2, 4.5fold longer half-life than wild-type enzyme; Bacillus licheniformis [Shaw 1999]
- M197A (site-directed mutagenesis. Studies of its catalytic properties show no effect on the thermostability, pH activity/stability, calcium demand and chelator resistance. Specific activity is decreased from 1000 to 845 U/mg. The profile of starch hydrolysis is affected. As a result hereof AmyUS100DELTAIG/M197A produces in majority maltose and maltotriose as major products compared to maltohexaose and maltopentaose produced by the wild-type and the AmyUS100DELTAIG variant. The mutant retains 85% of its original activity. 70% of the mutantM197A activity is retained after 60 min of treatment at 60°C in the presence of 1.8 M H2O2, whereas AmyUS100DELTAIG is totally inactivated. These results confirm the importance of Met197 in the oxidative sensibility, situated in the cavity of the active site); Geobacillus stearothermophilus [Khemakhem 2009]
- M231L (construction of a thermostable variant BACDELTANC/DELTARS derived from the truncated alpha-amylase BACDELTANC, introduction of mutation M231L for enhancing the resistance towards chemical oxidation, and site-directed mutagenesis of the 483th codon in the gene to stop codon, resulting in the mutants BACDELTANC/DELTARS/M231L/DELTAC31. Mutants BACDELTANC/DELTARS/M231L and BACDELTANC/DELTARS/M231L/DELTAC31 are very similar to BACDELTANC in terms of specific activity, kinetic parameters, pH-activity profile, and the hydrolysis of raw starch, but the engineered enzymes show an increased half-life at 70°C); Bacillus sp. (in: Bacteria) [Chi 2010]
- N150D (98% of wild-type kcat); Pseudoalteromonas haloplanktis [D'Amico 2003]
- N172R/H156Y/A181T (the mutations increase the thermostability of alpha-amylase by 5fold); Bacillus licheniformis [Prakash 2010]
- N197C (decrease in half-inactivation temperature, kcat value similar to wild-type); Bacillus subtilis [Wang 2012]
- N240Q (mutant of isoenzyme Amy1A); Oryza sativa [Terashima 1996b]
- N298S (variant of the enzyme has an approximate 200fold reduction in affinity for chloride ion); Homo sapiens [Maurus 2008]
- P407H (mutation to corresponding residue of Bacillus licheniformis, leads to increase in thermostability without significant changes in kinetic parameters. Mutant displays a more rigid structure than wild-type); Bacillus amyloliquefaciens [Haghani 2012]
- Q164I (73% of wild-type kcat); Pseudoalteromonas haloplanktis [D'Amico 2003]
- Q67H (mutation to corresponding residue of Bacillus licheniformis, leads to increase in thermostability without significant changes in kinetic parameters. Flexibility of mutant is increased compared to wild-type); Bacillus amyloliquefaciens [Haghani 2012]
- S320A (amy2, from recombinant Bacillus subtilis, when the pH is reduced from 6.5 to 4.5, compared with wild-type, Km increases but turnover number decreases, the mutants show an inverse trend, which results in catalytic efficiency (kcat/Km) increased. When the pH is 6.5, the kcat/Km is about 1.5times that of the mutants L134R, S320A, and L134R/S320A. In contrast, the kcat/Km of L134R and S320A are about 8.6- and 7.6times higher than that of the wild-type at pH 4.5. No significant difference on the kcat/Km of the mutants L134R, S320A, and L134R/S320A is shown when the pH is 5.5 and 6.5, respectively); Bacillus licheniformis [Liu 2008b]
- S378P (kcat/KM for amylose is 1.2fold lower than wild-type value. kcat/KM for 2-chloro-4-nitrophenyl beta-D-maltoheptaoside is nearly identical to wild-type value); Hordeum vulgare [Bozonnet 2007]
- S378T (kcat/KM for amylose is 1.4fold lower than wild-type value. kcat/KM for 2-chloro-4-nitrophenyl beta-D-maltoheptaoside is nearly identical to wild-type value); Hordeum vulgare [Bozonnet 2007]
- T147P (increase in half-inactivation temperature, 25% decrease in kcat value); Bacillus subtilis [Wang 2012]
- T212P (site-directed mutagenesis, the mutant shows altered substrate specificity and kinetics compared to the wild-type enzyme); Hordeum vulgare [Bak-Jensen 2004]
- T212W (site-directed mutagenesis, the mutant shows altered substrate specificity and kinetics compared to the wild-type enzyme); Hordeum vulgare [Bak-Jensen 2004]
- T212Y (site-directed mutagenesis, the mutant shows altered substrate specificity and kinetics compared to the wild-type enzyme); Hordeum vulgare [Bak-Jensen 2004]
- T232V (105% of wild-type kcat); Pseudoalteromonas haloplanktis [D'Amico 2003]
- V196F (108% of wild-type kcat); Pseudoalteromonas haloplanktis [D'Amico 2003]
- V259W (in addition to alpha-D-glucose and maltose the product profile is broadened with small amounts of maltotriose); Thermotoga maritima MSB8 [Damian-Almazo 2008]
- V289D (the mutation results in complete loss of the alpha-amylase activity); Bacillus amyloliquefaciens [Priyadharshini 2010a]
- V289E (the mutation results in complete loss of the alpha-amylase activity); Bacillus amyloliquefaciens [Priyadharshini 2010a]
- V289F (the mutant shows 48.9% activity compared to the wild type enzyme); Bacillus amyloliquefaciens [Priyadharshini 2010a]
- V289G (the mutant shows 14.5% activity compared to the wild type enzyme); Bacillus amyloliquefaciens [Priyadharshini 2010a]
- V289I (the mutant shows 20% more hydrolytic activity than the wild type enzyme); Bacillus amyloliquefaciens [Priyadharshini 2010a]
- V289L (the mutant shows 36.4% activity compared to the wild type enzyme); Bacillus amyloliquefaciens [Priyadharshini 2010a]
- V289P (the mutant shows 2.2% activity compared to the wild type enzyme); Bacillus amyloliquefaciens [Priyadharshini 2010a]
- V289R (the mutation results in complete loss of the alpha-amylase activity); Bacillus amyloliquefaciens [Priyadharshini 2010a]
- V289S (the mutant shows 5% activity compared to the wild type enzyme); Bacillus amyloliquefaciens [Priyadharshini 2010a]
- V289Y (the mutant shows 9.2% activity compared to the wild type enzyme, the mutant has acquired a transglycosylation activity, which results in the change of product profile of the reaction, giving a longer oligosaccharide); Bacillus amyloliquefaciens [Priyadharshini 2010a]
- W134A/W203A/Y276A/W284A/W316A/W388A (HSAmy-ar, multiple mutant, 10fold reduction of activity compared with wild-type enzyme and also sigificant reductaion of starch binding activity); Homo sapiens [Ragunath 2008]
- W177V (yield a similar product profile to that of the wild-type enzyme); Thermotoga maritima MSB8 [Damian-Almazo 2008]
- W203A (2fold reduction of activity compared to the wild-type enzyme, similar starch-binding activity like the wild-type enzyme); Homo sapiens [Ragunath 2008]
- W284A (similar specific activity and similar starch-binding activity like the wild-type enzyme); Homo sapiens [Ragunath 2008]
- W316A/W388A (similar specific activity and similar starch-binding activity like the wild-type enzyme); Homo sapiens [Ragunath 2008]
- W58L (reduced inhibitory efficiency of the mutants W58L and Y151M with 92 and 97% remaining enzyme activity at 0.00235 mM pentagalloyl glucose inhibitor concentration, respectively, pH 6.0, 37°C); Homo sapiens [Gyemant 2009]
- Y105A (43% of the activity compared to wild-type); Hordeum vulgare [Nielsen 2008]
- Y105A (site-directed mutagenesis, the mutant shows altered substrate specificity and kinetics compared to the wild-type enzyme); Hordeum vulgare [Bak-Jensen 2004]
- Y105A/T212W (site-directed mutagenesis, the mutant shows altered substrate specificity and kinetics compared to the wild-type enzyme); Hordeum vulgare [Bak-Jensen 2004]
- Y105A/T212Y (site-directed mutagenesis, the mutant shows altered substrate specificity and kinetics compared to the wild-type enzyme); Hordeum vulgare [Bak-Jensen 2004]
- Y105A/Y380A (loss of 18-36% activity relative to wild-type); Hordeum vulgare [Nielsen 2008]
- Y105A/Y380M (loss of 18-36% activity relative to wild-type); Hordeum vulgare [Nielsen 2008]
- Y105F (site-directed mutagenesis, the mutant shows altered substrate specificity and kinetics compared to the wild-type enzyme); Hordeum vulgare [Bak-Jensen 2004]
- Y105W (site-directed mutagenesis, the mutant shows altered substrate specificity and kinetics compared to the wild-type enzyme); Hordeum vulgare [Bak-Jensen 2004]
- Y151M (reduced inhibitory efficiency of the mutants W58L and Y151M with 92 and 97% remaining enzyme activity at 0.00235 mM pentagalloyl glucose inhibitor concentration, respectively, pH 6.0, 37°C); Homo sapiens [Gyemant 2009]
- Y178V (yield a similar product profile to that of the wild-type enzyme); Thermotoga maritima MSB8 [Damian-Almazo 2008]
- Y187E (site-directed mutagenesis, the mutant shows a increased temperature optimum and an improved thermal stability compared to the wild-type enzyme); uncultured bacterium [Yang 2016]
- Y187E/K205L (site-directed mutagenesis, the mutant shows a increased temperature optimum and an improved thermal stability compared to the wild-type enzyme); uncultured bacterium [Yang 2016]
- Y276/W284A (similar specific activity and similar starch-binding activity like the wild-type enzyme); Homo sapiens [Ragunath 2008]
- Y276A (similar specific activity and similar starch-binding activity like the wild-type enzyme); Homo sapiens [Ragunath 2008]
- Y374A (site-directed mutagenesis, the mutant shows reduced activity, and altered substrate specificity and kinetics compared to the wild-type enzyme); Thermoactinomyces vulgaris [Mizuno 2004]
- Y380A (29-50% decrease in activity compared to wild-type enzyme); Hordeum vulgare [Nielsen 2008]
- Y380A (mutant fails to bind to beta-cyclodextrin-Sepharose, a starch-mimic resin used for alpha-amylase affinity purification. The Kd for beta-cyclodextrin binding to Y380A is 1.4 mm compared to 0.20-0.25 mM for the wild-type, S378P and S378T enzymes. Crystal structures of both wild-type and S378P enzymes, but not the Y380A enzyme, shows binding of the pseudotetrasaccharide acarbose at the sugar tongs site. beta-Cyclodextrin both inhibits binding to and suppresses activity on starch granules for wild-type and S378P enzymes, but does not affect these properties of Y380A. Y380A enzyme hydrolyzes amylose with reduced multiple attack. kcat/KM for amylose is 3.7fold lower than wild-type value. kcat/KM for 2-chloro-4-nitrophenyl beta-D-maltoheptaoside is 2.4fold lower than wild-type value); Hordeum vulgare [Bozonnet 2007]
- Y380A/H395A (located in the C-domain, the sugar tong, may be involved in the allosteric activation of the enzyme); Hordeum vulgare [Nielsen 2008]
- Y380F (kcat/KM for amylose is fold lowerthan wild-type value. kcat/KM for is 2.6fold lower than wild-type value. kcat/KM for 2-chloro-4-nitrophenyl beta-D-maltoheptaoside is 1.1fold higher than wild-type value); Hordeum vulgare [Bozonnet 2007]
- Y380M (29-50% decrease in activity compared to wild-type enzyme); Hordeum vulgare [Nielsen 2008]
- Y380M (mutant fails to bind to beta-cyclodextrin-Sepharose, a starch-mimic resin used for alpha-amylase affinity purification. The Kd for beta-cyclodextrin binding to Y380M is 1.4 mm compared to 0.20-0.25 mM for the wild-type, S378P and S378T enzymes. kcat/KM for amylose is 2.3fold lower than wild-type value. kcat/KM for 2-chloro-4-nitrophenyl beta-D-maltoheptaoside is 1.8fold lower than wild-type value); Hordeum vulgare [Bozonnet 2007]

References:
[Shaw 1999] Shaw, A.; Bott, R.; Day, A.G. Protein engineering of alpha-amylase for low pH performance (1999), Curr. Opin. Biotechnol., 10, 349-352.
[Terashima 1996b] Terashima, M.; Katoh, S. Modification of alpha-amylase functions by protein engineering (1996), Ann. N. Y. Acad. Sci., 799, 65-69.
[Rydberg 2002] Rydberg, E.H.; Li, C.; Maurus, R.; Overall, C.M.; Brayer, G.D.; Withers, S.G. Mechanistic analyses of catalysis in human pancreatic alpha-amylase: detailed kinetic and structural studies of mutants of three conserved carboxylic acids (2002), Biochemistry, 41, 4492-4502.
[Chang 2003] Chang, C.T.; Lo, H.F.; Chi, M.C.; Yao, C.Y.; Hsu, W.H.; Lin, L.L. Identification of essential histidine residues in a recombinant alpha-amylase of thermophilic and alkalophilic Bacillus sp. strain TS-23 (2003), Extremophiles, 7, 505-509.
[D'Amico 2003] D'Amico, S.; Gerday, C.; Feller, G. Temperature adaptation of proteins: engineering mesophilic-like activity and stability in a cold-adapted alpha-amylase (2003), J. Mol. Biol., 332, 981-988.
[Mizuno 2004] Mizuno, M.; Tonozuka, T.; Uechi, A.; Ohtaki, A.; Ichikawa, K.; Kamitori, S.; Nishikawa, A.; Sakano, Y. The crystal structure of Thermoactinomyces vulgaris R-47 alpha-amylase II (TVA II) complexed with transglycosylated product (2004), Eur. J. Biochem., 271, 2530-2538.
[Bak-Jensen 2004] Bak-Jensen, K.S.; Andre, G.; Gottschalk, T.E.; Paes, G.; Tran, V.; Svensson, B. Tyrosine 105 and threonine 212 at outermost substrate binding subsites -6 and +4 control substrate specificity, oligosaccharide cleavage patterns, and multiple binding modes of barley alpha-amylase 1 (2004), J. Biol. Chem., 279, 10093-10102.
[Liu 2008a] Liu, Y.H.; Lu, F.P.; Li, Y.; Yin, X.B.; Wang, Y.; Gao, C. Characterisation of mutagenised acid-resistant alpha-amylase expressed in Bacillus subtilis WB600 (2008), Appl. Microbiol. Biotechnol., 78, 85-94.
[Maurus 2008] Maurus, R.; Begum, A.; Williams, L.K.; Fredriksen, J.R.; Zhang, R.; Withers, S.G.; Brayer, G.D. Alternative catalytic anions differentially modulate human alpha-amylase activity and specificity (2008), Biochemistry, 47, 3332-3344.
[Bozonnet 2007] Bozonnet, S.; Jensen, M.T.; Nielsen, M.M.; Aghajari, N.; Jensen, M.H.; Kramhoft, B.; Willemoes, M.; Tranier, S.; Haser, R.; Svensson, B. The pair of sugar tongs site on the non-catalytic domain C of barley alpha-amylase participates in substrate binding and activity (2007), FEBS J., 274, 5055-5067.
[Lin 2006b] Lin, L.L.; Chen, P.J.; Liu, J.S.; Wang, W.C.; Lo, H.F. Identification of glutamate residues important for catalytic activity or thermostability of a truncated Bacillus sp. strain TS-23 alpha-amylase by site-directed mutagenesis (2006), Protein J., 25, 232-239.
[Damian-Almazo 2008] Damian-Almazo, J.Y.; Moreno, A.; Lopez-Munguia, A.; Soberon, X.; Gonzalez-Munoz, F.; Saab-Rincon, G. Enhancement of the alcoholytic activity of alpha-amylase AmyA from Thermotoga maritima MSB8 (DSM 3109) by site-directed mutagenesis (2008), Appl. Environ. Microbiol., 74, 5168-5177.
[Liu 2008b] Liu, Y.H.; Lu, F.P.; Li, Y.; Wang, J.L.; Gao, C. Acid stabilization of Bacillus licheniformis alpha amylase through introduction of mutations (2008), Appl. Microbiol. Biotechnol., 80, 795-803.
[Gyemant 2009] Gyemant, G.; Zajacz, A.; Becsi, B.; Ragunath, C.; Ramasubbu, N.; Erdodi, F.; Batta, G.; Kandra, L. Evidence for pentagalloyl glucose binding to human salivary alpha-amylase through aromatic amino acid residues (2009), Biochim. Biophys. Acta, 1794, 291-296.
[Khemakhem 2009] Khemakhem, B.; Ali, M.B.; Aghajari, N.; Juy, M.; Haser, R.; Bejar, S. Engineering of the alpha-amylase from Geobacillus stearothermophilus US100 for detergent incorporation (2009), Biotechnol. Bioeng., 102, 380-389.
[Nielsen 2008] Nielsen, M.M.; Seo, E.S.; Bozonnet, S.; Aghajari, N.; Robert, X.; Haser, R.; Svensson, B. Multi-site substrate binding and interplay in barley alpha-amylase 1 (2008), FEBS Lett., 582, 2567-2571.
[Tan 2008] Tan, T.C.; Mijts, B.N.; Swaminathan, K.; Patel, B.K.; Divne, C. Crystal structure of the polyextremophilic alpha-amylase AmyB from Halothermothrix orenii: details of a productive enzyme-substrate complex and an N-domain with a role in binding raw starch (2008), J. Mol. Biol., 378, 852-870.
[Ragunath 2008] Ragunath, C.; Manuel, S.G.; Venkataraman, V.; Sait, H.B.; Kasinathan, C.; Ramasubbu, N. Probing the role of aromatic residues at the secondary saccharide-binding sites of human salivary alpha-amylase in substrate hydrolysis and bacterial binding (2008), J. Mol. Biol., 384, 1232-1248.
[Prakash 2010] Prakash, O.; Jaiswal, N. alpha-Amylase: an ideal representative of thermostable enzymes (2010), Appl. Biochem. Biotechnol., 160, 2401-2414.
[Ghollasi 2010] Ghollasi, M.; Khajeh, K.; Naderi-Manesh, H.; Ghasemi, A. Engineering of a Bacillus alpha-amylase with improved thermostability and calcium independency (2010), Appl. Biochem. Biotechnol., 162, 444-459.
[Liu 2010b] Liu, Y.; Shen, W.; Shi, G.Y.; Wang, Z.X. Role of the calcium-binding residues Asp231, Asp233, and Asp438 in alpha-amylase of Bacillus amyloliquefaciens as revealed by mutational analysis (2010), Curr. Microbiol., 60, 162-166.
[Priyadharshini 2010a] Priyadharshini, R.; Hemalatha, D.; Gunasekaran, P. Role of Val289 residue in the alpha-amylase of Bacillus amyloliquefaciens MTCC 610: An analysis by site directed mutagenesis (2010), J. Microbiol. Biotechnol., 20, 563-568.
[Chi 2010] Chi, M.C.; Chen, Y.H.; Wu, T.J.; Lo, H.F.; Lin, L.L. Engineering of a truncated alpha-amylase of Bacillus sp. strain TS-23 for the simultaneous improvement of thermal and oxidative stabilities (2010), J. Biosci. Bioeng., 109, 531-538.
[Priyadharshini 2010b] Priyadharshini, R.; Manoharan, S.; Hemalatha, D.; Gunasekaran, P. Repeated random mutagenesis of alpha-amylase from Bacillus licheniformis for improved pH performance (2010), J. Microbiol. Biotechnol., 20, 1696-1701.
[Koropatkin 2010] Koropatkin, N.M.; Smith, T.J. SusG: a unique cell-membrane-associated alpha-amylase from a prominent human gut symbiont targets complex starch molecules (2010), Structure, 18, 200-215.
[Wang 2012] Wang, C.; Huang, R.; He, B.; Du, Q. Improving the thermostability of alpha-amylase by combinatorial coevolving-site saturation mutagenesis (2012), BMC Bioinformatics, 13, 263.
[Haghani 2012] Haghani, K.; Khajeh, K.; Naderi-Manesh, H.; Ranjbar, B. Investigation on the effects of three X->histidine replacements on thermostability of alpha-amylase from Bacillus amyloliquefaciens (2012), J. Microbiol. Biotechnol., 22, 592-599.
[Li 2018] Li, S.; Yang, Q.; Tang, B.; Chen, A. Improvement of enzymatic properties of Rhizopus oryzae alpha-amylase by site-saturation mutagenesis of histidine 286 (2018), Enzyme Microb. Technol., 117, 96-102 .
[Yang 2016] Yang, J.; Li, L.; Xiao, Y.; Li, J.; Long, L.; Wang, F.; Zhang, S. Identification and thermoadaptation engineering of thermostability conferring residue of deep sea bacterial alpha-amylase AMY121 (2016), J. Mol. Catal. B, 126, 56-63 .